arjunolic acid
Rattus norvegicus, Comparative Toxicogenomics Database, MeSH C061640

Interactions in context:
- arjunolic acid inhibits the reaction [Streptozocin results in increased expression of BAD protein] (PMID 19682444)
- arjunolic acid inhibits the reaction [Streptozocin results in increased expression of BCL2 protein] (PMID 19682444)
- arjunolic acid inhibits the reaction [Streptozocin results in increased expression of BCL2L1 protein] (PMID 19682444)
- arjunolic acid inhibits the reaction [Acetaminophen results in increased cleavage of and results in increased activity of CASP3 protein] (PMID 19922764)
- arjunolic acid inhibits the reaction [Streptozocin results in increased activity of CASP3 protein] (PMID 19133311, 19682444, 20053369)
- arjunolic acid inhibits the reaction [Streptozocin results in decreased activity of CAT protein] (PMID 19133311, 19682444, 20053369)
- arjunolic acid inhibits the reaction [Streptozocin affects the localization of CYCS protein] (PMID 19682444)
- arjunolic acid inhibits the reaction [Streptozocin results in decreased activity of G6PD protein] (PMID 19133311, 19682444)
- arjunolic acid inhibits the reaction [Streptozocin results in decreased activity of GSR protein] (PMID 19682444, 20053369)
- arjunolic acid inhibits the reaction [Streptozocin results in decreased expression of IFNG protein] (PMID 20053369)
- arjunolic acid inhibits the reaction [Streptozocin results in decreased expression of IL2 protein] (PMID 20053369)
- arjunolic acid inhibits the reaction [Streptozocin results in increased phosphorylation of and results in increased activity of MAPK1 protein] (PMID 19133311)
- arjunolic acid inhibits the reaction [Streptozocin results in increased phosphorylation of MAPK1 protein] (PMID 19682444, 20053369)
- arjunolic acid inhibits the reaction [Streptozocin results in increased phosphorylation of and results in increased activity of MAPK3 protein] (PMID 19133311)
- arjunolic acid inhibits the reaction [Streptozocin results in increased phosphorylation of MAPK3 protein] (PMID 19682444, 20053369)
- arjunolic acid inhibits the reaction [Streptozocin results in decreased expression of NFKBIA protein] (PMID 20053369)
- arjunolic acid inhibits the reaction [Streptozocin results in increased phosphorylation of NFKBIA protein] (PMID 20053369)
- arjunolic acid inhibits the reaction [Acetaminophen results in increased expression of NOS2 protein] (PMID 19922764)
- arjunolic acid inhibits the reaction [Cisplatin results in increased expression of NOS2] (PMID 25130312)
- arjunolic acid inhibits the reaction [Streptozocin results in increased expression of PRKCD protein] (PMID 19682444)
- arjunolic acid inhibits the reaction [Streptozocin results in increased expression of PRKCE protein] (PMID 19682444)
- arjunolic acid inhibits the reaction [Streptozocin results in increased expression of RELA protein] (PMID 19133311, 19682444)
- arjunolic acid inhibits the reaction [Streptozocin results in increased phosphorylation of RELA protein] (PMID 20053369)
- arjunolic acid inhibits the reaction [Streptozocin results in decreased activity of SOD1 protein] (PMID 20053369)
- arjunolic acid inhibits the reaction [Streptozocin results in decreased activity of SOD2 protein] (PMID 20053369)
- arjunolic acid inhibits the reaction [Acetaminophen results in increased expression of TNF protein] (PMID 19922764)
- arjunolic acid inhibits the reaction [Cisplatin results in increased expression of TNF] (PMID 25130312)
- arjunolic acid inhibits the reaction [Streptozocin results in increased expression of TNF protein] (PMID 19682444, 20053369)
